Clca2 (MGI:MGI:2139758)
GO-CAM causal activity model. Organism: Mus musculus.

Annotated activities:
- Clca2 has chloride channel activity [mutant phenotype: PMID 15284223]
- Clca2 has ligand-gated monoatomic ion channel activity [direct assay: PMID 15284223]
- Clca2 acts causally upstream of or within chloride transport [mutant phenotype: PMID 15284223]
Other statements:
- Clca2 (located in plasma membrane) [direct assay: PMID 15284223]